ZDHHC3, zinc finger, DHHC-type containing 3 (Homo sapiens)

Lipid-related gene in the LIPID MAPS Proteome Database (LMP005021). Gene ID 51304. UniProt Q9NYG2.

Synonyms: DHHC-3; GODZ; ZNF373
Alternate names: palmitoyltransferase ZDHHC3; DHHC1 protein; zinc finger protein 373; zinc finger, DHHC domain containing 3; golgi-specific DHHC Zinc Finger Protein; zinc finger DHHC domain-containing protein 3; Golgi apparatus-specific protein with DHHC zinc finger domain
Map Location: 3p21.31
EC Number: 2.3.1.225
Catalytic Activity: Palmitoyl-CoA + [protein]-L-cysteine = [protein]-S-palmitoyl-L-cysteine + CoA.
Function: Palmitoyltransferase with broad specificity. Palmitoylates GABA receptors on their gamma subunit (GABRG1, GABRG2 and GABRG3), which regulates synaptic clustering and/or cell surface stability. Palmitoylates glutamate receptors GRIA1 and GRIA2, which leads to their retention in Golgi (By similarity).
Ptm: Autopalmitoylated.
Similarity: Belongs to the DHHC palmitoyltransferase family.
Similarity: Contains 1 DHHC-type zinc finger.
Subcellular Location: Golgi apparatus membrane ; Multi-pass membrane protein .
GO function: palmitoyltransferase activity (IDA); protein-cysteine S-palmitoyltransferase activity (IEA); zinc ion binding (IEA)
GO process: protein palmitoylation (IDA); protein targeting (IEA)
GO component: Golgi apparatus (IDA); integral component of membrane (IEA); membrane (IDA)
Domains: Zinc finger, DHHC-type, palmitoyltransferase